Glucagon processing in pancreatic A cell (Human)
Organism: Homo sapiens
Type: Gene Ontology causal activity model
2026-10-19 claude4go: Human model; rodent evidence transferred as ISS (GO_REF:0000024, MGI/RGD with/from). Source papers per edge listed in curator file P2GO-rodent-annotations-for-ISS.md: Pax6 rat PMID:20592023, 22778220, 17901057; Mafb mouse PMID:16443760, 29378833; 7B2/Scg5 mouse PMID:10089884, 22013069; Pcsk2 mouse PMID:11356850, 7730317, 40971442; Cpe mouse PMID:11375130. Abstract-level reading only.
2026-10-20 ISS replaced by human experimental evidence where found: SCG5 activity occurs in secretory granule, and that granule part of pancreatic A cell -> IDA PMID:1466150 (Azzoni 1992, human pancreas; immuno-EM localises 7B2 to islet secretory granules, strongest in the peripheral halo of alpha granules; note the authors argue 7B2 is unrelated to intracellular prohormone processing, so this reference supports the localisation only). PCSK2 granule part of pancreatic A cell -> IDA PMID:32291281 (Ramzy 2020, immunofluorescence with validated antibodies: PC2 immunoreactivity present in human alpha cells, absent in beta cells). Both read at abstract level only. PAX6, MAFB and CPE edges remain ISS: no human experimental data found.
2026-10-20 PMID:9287128 (Rouille 1997, full text read): Fig 3, adenoviral PC2 + Syrian hamster proglucagon in GH4C1 (rat pituitary) cells yields mature glucagon only with PC2; Fig 4, purified recombinant PC2 + CPE convert synthetic human oxyntomodulin to glucagon (CPE alone: no conversion; no PC2-alone lane). Enzyme species not stated (gifts from Lindberg / Fricker), so used as IC on human PCSK2/CPE facts, not IDA/ISS.
2026-10-28 CPE enabled by: mouse ISS replaced by IDA PMID:11462236 (Chen 2001 Hum Mutat: wild-type and R283W human CPE cleave peptide substrates; enzyme kinetics and pH profile). Abstract-level reading only; substrates are not glucagon. Other CPE edges and PCSK2 granule/input/process edges remain ISS (no human data found; PMID:8916141 pending full-text check for human immuno-EM of PC2 in alpha granules).
2026-10-28 MAFB: ISS replaced by human evidence. MAFB nucleus part of pancreatic A cell -> IDA PMID:34428183 (Shrestha 2021, IHC of non-diabetic human pancreas, MAFB in GCG+ alpha cells, Fig 1E/4D; nuclear localisation not stated explicitly in text). MAFB part of GO:0045944 and has input GCG -> IMP PMID:32488111 (Russell 2020, MAFB-/- hESC differentiated to alpha-like cells: fewer GCG+ cells, reduced GCG mRNA and glucagon content, ARX/PAX6 unchanged, Fig 6; caveat: confounded by an alpha-cell differentiation defect, and GCG is not among MAFB ChIP-seq targets reported there). PAX6: no human IDA/IMP found for alpha cells or GCG (PMID:27941241 shows PAX6 represses GCG in human beta cells); PAX6 edges remain ISS.
2026-10-28: added PMID:25811241 (Ramos-Molina & Lindberg 2015, full text). FAM20C (human) phosphorylates 7B2 at Thr73/Thr111 (IDA, human 7B2 in HEK cells, Fig 6A); phosphomimetic T111E (rat 7B2) reduces activation of human proPC2 in human SK-N-MC cells (IMP, Fig 5A) -> FAM20C directly negatively regulates SCG5. Human 7B2 required for human PC2 activity in SK-N-MC (Fig 5B/6B) -> IDA replaces mouse ISS on SCG5 enabled_by and SCG5 -> PCSK2. Not studied in alpha cells or islets: FAM20C Golgi part_of A cell is IC (curator decision). Ala100-lacking 7B2 splice variant activates proPC2 less efficiently (not modelled as an isoform).
Caveats: (1) FOXA2 not modelled: rat G2 Foxa site not conserved in human (PMID:15828872). (2) CPE part_of pancreatic A cell is IC: no A cell-specific CPE localization paper found. (3) CPE has_input is GCG (P01275) standing for the PC2 product glucagon-Lys-Arg; no UniProt chain for it. (4) Some ISS sources (e.g. mouse Scg5 GO:0016504, secretory granule) are not yet in GOA; pending P2GO entry by curator.

Activities in causal order:
1. DNA-binding transcription activator activity, RNA polymerase II-specific, enabled by PAX6 [PMID 24802670]
   input: GCG [GO_REF:0000024]
   occurs in: nucleus (part of pancreatic A cell) [PMID 17291498]
   part of: positive regulation of transcription by RNA polymerase II [PMID 20592023]
   is causally upstream of, positive effect (+) step 5 (PCSK2 serine-type endopeptidase activity) [GO_REF:0000024]
2. DNA-binding transcription activator activity, RNA polymerase II-specific, enabled by MAFB [GO_REF:0000024]
   input: GCG [PMID 32488111]
   occurs in: nucleus (part of pancreatic A cell) [PMID 27208706]
   part of: positive regulation of transcription by RNA polymerase II [PMID 32488111]
   is causally upstream of, positive effect (+) step 5 (PCSK2 serine-type endopeptidase activity) [GO_REF:0000024]
3. protein serine/threonine kinase activity, enabled by FAM20C [PMID 25811241]
   input: SCG5 [PMID 25811241]
   occurs in: Golgi apparatus (part of pancreatic A cell) [PMID 22582013]
   part of: negative regulation of peptide hormone processing [PMID 25811241]
   directly negatively regulates (-) step 4 (SCG5 peptidase activator activity) [PMID 25811241]
4. peptidase activator activity, enabled by SCG5 [PMID 25811241]
   input: PCSK2 [PMID 25811241]
   occurs in: secretory granule (part of pancreatic A cell) [PMID 1466150]
   part of: glucagon processing [GO_REF:0000024]
   directly positively regulates (+) step 5 (PCSK2 serine-type endopeptidase activity) [PMID 25811241]
5. serine-type endopeptidase activity, enabled by PCSK2 [PMID 7626024]
   input: GCG [GO_REF:0000024, PMID 9287128]
   occurs in: secretory granule (part of pancreatic A cell) [GO_REF:0000024]
   part of: glucagon processing [GO_REF:0000024, PMID 9287128]
   provides input for step 6 (CPE metallocarboxypeptidase activity) [PMID 9287128]
6. metallocarboxypeptidase activity, enabled by CPE [PMID 11462236]
   input: GCG [GO_REF:0000024]
   occurs in: secretory granule (part of pancreatic A cell) [GO_REF:0000024]
   part of: glucagon processing [GO_REF:0000024, PMID 9287128]
   directly positively regulates (+) step 7 (GCG hormone activity) [GO_REF:0000024, PMID 9287128]
7. hormone activity, enabled by GCG [PMID 9287038]
   occurs in: extracellular region [PMID 22037645]
   part of: positive regulation of gluconeogenesis [GO_REF:0000024]

Gene products: CPE, FAM20C, GCG, MAFB, PAX6, PCSK2, SCG5